ZP2 (Homo sapiens): relations recorded in Comparative Toxicogenomics Database
Pathway Commons computed the links between genes from records about chemicals. Many just mean that two genes share a chemical or a treatment in the cited papers.

ZP2 has its expression controlled by PPARA [PMID 19710929].
ZP2 is affected by S-(1,2-dichlorovinyl)-L-cysteine [PMID 35811015]; benzo[a]pyrene [PMID 27901495]; hydroquinone O-beta-D-glucopyranoside [PMID 17103032]; kojic acid [PMID 16595896]; lipopolysaccharide [PMID 35811015]; pirinixic acid [PMID 19710929].